N2-Acetyl-L-aminoadipate semialdehyde (cpd09351) in ModelSEED biochemistry

formula C8H12NO4, charge -1, mass 186.0; SMILES CC(=O)N[C@@H](CCCC=O)C(=O)[O-]; InChIKey CRVYRJLIQHSUOQ-ZETCQYMHSA-M

Synonyms: N2-acetyl-L-2-aminoadipate semialdehyde; N2-acetyl-alpha-aminoadipate semialdehyde

KEGG C12988; MetaCyc N-ACETYL-AAA-SEMIALDEHYDE

Formed in:
- NADPH + H+ + N2-Acetyl-L-aminoadipyl-delta-phosphate <=> NADP + Phosphate + N2-Acetyl-L-aminoadipate semialdehyde (rxn04658, EC 1.2.1.-)
Consumed in:
- L-Glutamate + N2-Acetyl-L-aminoadipate semialdehyde <=> 2-Oxoglutarate + N2-Acetyl-L-lysine (rxn04659, EC 2.6.1.-)